Nanda2013 - B cell chronic lymphocytic leukemia A model with immune response (BioModels MODEL2001090002)

  B cell chronic lymphocytic leukemia - A model with immune response Seema Nanda 1, , Lisette dePillis 2, and Ami Radunskaya 3, 1. Tata Institute of Fundamental Research, Centre for Applicable Mathematics, Bangalore 560065, India 2. Department of Mathematics, Harvey Mudd College, Claremont, CA 91711 3. Department of Mathematics, Pomona College, Claremont, CA, 91711, United States Abstract B cell chronic lymphocytic leukemia (B-CLL) is known to have substantial clinical heterogeneity. There is no cure, but treatments allow for disease management. However, the wide range of clinical courses experienced by B-CLL patients makes prognosis and hence treatment a significant challenge. In an attempt to study disease progression across different patients via a unified yet flexible approach, we present a mathematical model of B-CLL with immune response, that can capture both rapid and slow disease progression. This model includes four different cell populations in the peripheral blood of humans: B-CLL cells, NK cells, cytotoxic T cells and helper T cells. We analyze existing data in the medical literature, determine ranges of values for parameters of the model, and compare our model outcomes to clinical patient data. The goal of this work is to provide a tool that may shed light on factors affecting the course of disease progression in patients. This modeling tool can serve as a foundation upon which future treatments can be based. Keywords: NK cell, chronic lymphocytic leukemia, mathematical model, T cell., B-CLL.  
Publication: B cell chronic lymphocytic leukemia - A model with immune response | Seema Nanda 1, , Lisette dePillis 2, and Ami Radunskaya 3, | DISCRETE AND CONTINUOUS DYNAMICAL SYSTEMS SERIES , 6/ 2013 , Volume 18 , Issue 4 , DOI: 10.3934/dcdsb.2013.18.1053 | 1 Tata Institute of Fundamental Research, Centre for Applicable Mathematics Bangalore 560065, India 2 Department of Mathematics, Harvey Mudd College Claremont, CA, 91711, USA 3 Department of Mathematics, Pomona College Claremont, CA, 91711, USA | B cell chronic lymphocytic leukemia (B-CLL) is known to havesubstantial clinical heterogeneity. There is no cure, but treatments allow fordisease management. However, the wide range of clinical courses experiencedby B-CLL patients makes prognosis and hence treatment a significant chal-lenge. In an attempt to study disease progression across different patients viaa unified yet flexible approach, we present a mathematical model of B-CLLwith immune response, that can capture both rapid and slow disease progres-sion. This model includes four different cell populations in the peripheral bloodof humans: B-CLL cells, NK cells, cytotoxic T cells and helper T cells. Weanalyze existing data in the medical literature, determine ranges of values forparameters of the model, and compare our model outcomes to clinical patientdata. The goal of this work is to provide a tool that may shed light on factorsaffecting the course of disease progression in patients. This modeling tool canserve as a foundation upon which future treatments can be based.

Format: SBML (L2V4)

Annotations: isDescribedBy (2 statements); isDerivedFrom (3 statements); Taxonomy Homo sapiens; Mathematical Modelling Ontology Ordinary differential equation model; BioModels Database MODEL1907260001; hasProperty (2 statements); Mathematical Modelling Ontology Ordinary differential equation model; Taxonomy Homo sapiens; isVersionOf (1 statement); Mathematical Modelling Ontology Ordinary differential equation model